Pathway figure: Cav-1 and macrophages
Paper: The role of caveolin-1 in atherosclerosis and its molecular mechanism. Xuan Liu, et al. Lipids Health Dis. 2026;25(NA). PMC13270687, F1
Text mining of the figure suggests these Homo sapiens genes: NLRP3, TLR4, ABCA1, CAV1

Caption: Cav-1 and macrophages. The PPARγ and LXR pathways are activated. Intracellular cholesterol accumulation upregulates ABCA1, whose membrane localization and function are stabilized by Cav-1, thereby promoting cholesterol efflux to ApoA-I for HDL generation. Concurrently, TLR4 and MAMP within the inflammatory milieu can activate the NF-κB pathway, a process modulated by Cav-1 via regulating TLR4 signaling. This illustrates the pivotal role of Cav-1 at the intersection of cholesterol metabolism and inflammatory responses
